MNXR164307: reaction in the MetaNetX namespace

Reaction: UDP (MNXM1102128) + H(+) (MNXM1) + a 3-O-[beta-GlcA(1->4)-beta-Xyl-(1->4)-(Rbo5P)2-3-betaGalNAc-(1->3)-betaGlucNAc-(1->4)-(P6)-O-alphaMan]-Ser/Thr-[protein] (MNXM743893) = UDP-alpha-D-glucuronate (MNXM1104890) + a 3-O-[beta-Xyl-(1->4)-(Rbo5P)2-3-betaGalNAc-(1->3)-betaGlucNAc-(1->4)-(P6)-O-alphaMan]-Ser/Thr-[protein] (MNXM744078)
Mass and charge balanced.
EC numbers: 2.4.1

The same reaction in each source database:
- MetaCyc RXN-19403: UDP-alpha-D-glucuronate + a 3-O-[beta-Xyl-(1->4)-(Rbo5P)2-3-betaGalNAc-(1->3)-betaGlucNAc-(1->4)-(P6)-O-alphaMan]-Ser/Thr-[protein] => UDP + a 3-O-[beta-GlcA(1->4)-beta-Xyl-(1->4)-(Rbo5P)2-3-betaGalNAc-(1->3)-betaGlucNAc-(1->4)-(P6)-O-alphaMan]-Ser/Thr-[protein] + H+
